Organism: Bos taurus
Type: enzyme
General function: Involved in nucleic acid binding

## Associated metabolites
trans-Aconitic acid; Zinc

Protein: LOC407241 protein (gene LOC407241, UniProt A6QL89, BMDBP01715)